Curated chemical-gene interactions, Comparative Toxicogenomics Database
Organism: Rattus norvegicus

Effects on cell and tissue processes:
- the compound inhibits the reaction [Melatonin inhibits the reaction [Isoproterenol results in increased lipid catabolic process]], in Abdomen, Adipocytes, Cells, Cultured (PMID 11517154)

Compound: N-(2-(1-naphthalenyl)ethyl)cyclobutanecarboxamide (MeSH C106874)
